EC 6.1.1.21: histidine--tRNA ligase (part 2 of 2)

Reaction catalysed:
- tRNA(His) + L-histidine + ATP = L-histidyl-tRNA(His) + AMP + diphosphate + H(+)
Other names: histidine translase; histidyl-tRNA synthetase
Class: Ligases (EC 6.-.-.-) > Forming carbon-oxygen bonds (EC 6.1.-.-) > Ligases forming aminoacyl-tRNA and related compounds (EC 6.1.1.-)
Rhea reactions: tRNA(His) + L-histidine + ATP = L-histidyl-tRNA(His) + AMP + diphosphate + H(+) (RHEA:17313)

- Methanococcus maripaludis (strain DSM 14266 / JCM 13030 / NBRC 101832 / S2 / LL): hisS (P60921)
- Methanococcus vannielii (strain ATCC 35089 / DSM 1224 / JCM 13029 / OCM 148 / SB): hisS (A6UQQ6)
- Methanocorpusculum labreanum (strain ATCC 43576 / DSM 4855 / Z): hisS (A2SQI5)
- Methanoculleus marisnigri (strain ATCC 35101 / DSM 1498 / JR1): hisS (A3CVW4)
- Methanopyrus kandleri (strain AV19 / DSM 6324 / JCM 9639 / NBRC 100938): hisS (Q8TV61)
- Methanoregula boonei (strain DSM 21154 / JCM 14090 / 6A8): hisS (A7I940)
- Methanosarcina acetivorans (strain ATCC 35395 / DSM 2834 / JCM 12185 / C2A): hisS (Q8TS62)
- Methanosarcina mazei (strain ATCC BAA-159 / DSM 3647 / Goe1 / Go1 / JCM 11833 / OCM 88) (Methanosarcina frisia): hisS (Q8PVB0)
- Methanosphaerula palustris (strain ATCC BAA-1556 / DSM 19958 / E1-9c): hisS (B8GDZ3)
- Methanospirillum hungatei JF-1 (strain ATCC 27890 / DSM 864 / NBRC 100397 / JF-1): hisS (Q2FTC5)
- Methanothermobacter thermautotrophicus (strain ATCC 29096 / DSM 1053 / JCM 10044 / NBRC 100330 / Delta H) (Methanobacterium thermoautotrophicum): hisS (O26346)
- Methylobacillus flagellatus (strain ATCC 51484 / DSM 6875 / VKM B-1610 / KT): hisS (Q1H0V0)
- Methylocella silvestris (strain DSM 15510 / CIP 108128 / LMG 27833 / NCIMB 13906 / BL2): hisS (B8ER30)
- Methylococcus capsulatus (strain ATCC 33009 / NCIMB 11132 / Bath): hisS (Q603B8)
- Micrococcus luteus (strain ATCC 4698 / DSM 20030 / JCM 1464 / CCM 169 / CCUG 5858 / IAM 1056 / NBRC 3333 / NCIMB 9278 / NCTC 2665 / VKM Ac-2230) (Micrococcus lysodeikticus): hisS (C5CCH4)
- Microcystis aeruginosa (strain NIES-843 / IAM M-2473): hisS (B0JRF1)
- Moorella thermoacetica (strain ATCC 39073 / JCM 9320): hisS (Q2RHW0)
- Mus musculus (Mouse): Hars1 (Q61035), Hars2 (Q99KK9)
- Mycobacterium bovis (strain ATCC BAA-935 / AF2122/97): hisS (P67484)
- Mycobacterium bovis (strain BCG / Pasteur 1173P2): hisS (A1KLS8)
- Mycobacterium bovis (strain BCG / Tokyo 172 / ATCC 35737 / TMC 1019): hisS (C1AF49)
- Mycobacterium leprae (strain TN): hisS (P46696)
- Mycobacterium marinum (strain ATCC BAA-535 / M): hisS (B2HN79)
- Mycobacterium tuberculosis (strain ATCC 25177 / H37Ra): hisS (A5U5T0)
- Mycobacterium tuberculosis (strain ATCC 25618 / H37Rv): hisS (P9WFV5)
- Mycobacterium tuberculosis (strain CDC 1551 / Oshkosh): hisS (P9WFV4)
- Mycobacterium ulcerans (strain Agy99): hisS (A0PPE8)
- Mycolicibacterium paratuberculosis (strain ATCC BAA-968 / K-10) (Mycobacterium paratuberculosis): hisS (P60917)
- Mycolicibacterium vanbaalenii (strain DSM 7251 / JCM 13017 / BCRC 16820 / KCTC 9966 / NRRL B-24157 / PYR-1) (Mycobacterium vanbaalenii): hisS (A1T898)
- Mycoplasma capricolum subsp. capricolum (strain California kid / ATCC 27343 / NCTC 10154): hisS (Q2SSF4)
- Mycoplasma mobile (strain ATCC 43663 / 163K / NCTC 11711) (Mesomycoplasma mobile): hisS (Q6KI17)
- Mycoplasma mycoides subsp. mycoides SC (strain CCUG 32753 / NCTC 10114 / PG1): hisS (P62372)
- Mycoplasmoides gallisepticum (strain R(low / passage 15 / clone 2)) (Mycoplasma gallisepticum): hisS (Q7NBS9)
- Mycoplasmoides genitalium (strain ATCC 33530 / DSM 19775 / NCTC 10195 / G37) (Mycoplasma genitalium): hisS (P47281)
- Mycoplasmoides pneumoniae (strain ATCC 29342 / M129 / Subtype 1) (Mycoplasma pneumoniae): hisS (P75069)
- Mycoplasmopsis pulmonis (strain UAB CTIP) (Mycoplasma pulmonis): hisS (Q98QM8)
- Mycoplasmopsis synoviae (strain 53) (Mycoplasma synoviae): hisS (Q4A5X2)
- Nanoarchaeum equitans (strain Kin4-M): hisS (P60922)
- Natranaerobius thermophilus (strain ATCC BAA-1301 / DSM 18059 / JW/NM-WN-LF): hisS (B2A2F9)
- Natronomonas pharaonis (strain ATCC 35678 / DSM 2160 / CIP 103997 / JCM 8858 / NBRC 14720 / NCIMB 2260 / Gabara) (Halobacterium pharaonis): hisS (Q3IMP5)
- Neisseria gonorrhoeae (strain ATCC 700825 / FA 1090): hisS (Q5F9G8)
- Neisseria meningitidis serogroup A / serotype 4A (strain DSM 15465 / Z2491): hisS (Q9JUZ9)
- Neisseria meningitidis serogroup B (strain ATCC BAA-335 / MC58): hisS (Q9JZX9)
- Neisseria meningitidis serogroup C (strain 053442): hisS (A9M402)
- Neisseria meningitidis serogroup C / serotype 2a (strain ATCC 700532 / DSM 15464 / FAM18): hisS (A1KT95)
- Nitratidesulfovibrio vulgaris (strain ATCC 29579 / DSM 644 / CCUG 34227 / NCIMB 8303 / VKM B-1760 / Hildenborough) (Desulfovibrio vulgaris): hisS (P62379)
- Nitratidesulfovibrio vulgaris (strain DP4) (Desulfovibrio vulgaris): hisS (A1V9B1)
- Nitratiruptor sp. (strain SB155-2): hisS (A6Q371)
- Nitrosomonas europaea (strain ATCC 19718 / CIP 103999 / KCTC 2705 / NBRC 14298): hisS (Q82XU9)
- Nitrosomonas eutropha (strain DSM 101675 / C91 / Nm57): hisS (Q0AE43)
- Nocardia farcinica (strain IFM 10152): hisS (Q5YTH9)
- Nostoc punctiforme (strain ATCC 29133 / PCC 73102): hisS (B2J5J5)
- Nostoc sp. (strain PCC 7120 / SAG 25.82 / UTEX 2576): hisS (Q8YMC2)
- Novosphingobium aromaticivorans (strain ATCC 700278 / DSM 12444 / CCUG 56034 / CIP 105152 / NBRC 16084 / F199): hisS (Q2GBN6)
- Oceanobacillus iheyensis (strain DSM 14371 / CIP 107618 / JCM 11309 / KCTC 3954 / HTE831): hisS (Q8EPR9)
- Oleidesulfovibrio alaskensis (strain ATCC BAA-1058 / DSM 17464 / G20) (Desulfovibrio alaskensis): hisS (Q317R4)
- Onion yellows phytoplasma (strain OY-M): hisS (P60918)
- Opitutus terrae (strain DSM 11246 / JCM 15787 / PB90-1): hisS (B1ZUW6)
- Orientia tsutsugamushi (strain Boryong) (Rickettsia tsutsugamushi): hisS (A5CEP8)
- Orientia tsutsugamushi (strain Ikeda) (Rickettsia tsutsugamushi): hisS (B3CTK8)
- Oryza sativa subsp. japonica (Rice): Os05g0150900 (P93422)
- Parabacteroides distasonis (strain ATCC 8503 / DSM 20701 / CIP 104284 / JCM 5825 / NCTC 11152): hisS (A6LIF7)
- Paraburkholderia phymatum (strain DSM 17167 / CIP 108236 / LMG 21445 / STM815) (Burkholderia phymatum): hisS (B2JIV0)
- Paraburkholderia phytofirmans (strain DSM 17436 / LMG 22146 / PsJN) (Burkholderia phytofirmans): hisS (B2SXS9)
- Paraburkholderia xenovorans (strain LB400): hisS (Q13X29)
- Paracoccus denitrificans (strain Pd 1222): hisS (A1B3C5)
- Parasynechococcus marenigrum (strain WH8102): hisS (Q7U9Q6)
- Pasteurella multocida (strain Pm70): hisS (P57988)
- Pectobacterium atrosepticum (strain SCRI 1043 / ATCC BAA-672) (Erwinia carotovora subsp. atroseptica): hisS (Q6D277)
- Pectobacterium carotovorum subsp. carotovorum (strain PC1): hisS (C6DBH3)
- Pediococcus pentosaceus (strain ATCC 25745 / CCUG 21536 / LMG 10740 / 183-1w): hisS (Q03F51)
- Pelagibacter ubique (strain HTCC1062): hisS (Q4FND9)
- Pelobacter propionicus (strain DSM 2379 / NBRC 103807 / OttBd1): hisS (A1ANS7)
- Pelodictyon phaeoclathratiforme (strain DSM 5477 / BU-1): hisS (B4SCE2)
- Pelotomaculum thermopropionicum (strain DSM 13744 / JCM 10971 / SI): hisS (A5D3E2)
- Phocaeicola vulgatus (strain ATCC 8482 / DSM 1447 / JCM 5826 / CCUG 4940 / NBRC 14291 / NCTC 11154) (Bacteroides vulgatus): hisS (A6KXA6)
- Photobacterium profundum (strain SS9): hisS (P62373)
- Photorhabdus laumondii subsp. laumondii (strain DSM 15139 / CIP 105565 / TT01) (Photorhabdus luminescens subsp. laumondii): hisS (Q7N705)
- Phytoplasma australiense: hisS (B1VA46)
- Phytoplasma mali (strain AT): hisS (B3QZS0)
- Picosynechococcus sp. (strain ATCC 27264 / PCC 7002 / PR-6) (Agmenellum quadruplicatum): hisS (B1XJ88)
- Picrophilus torridus (strain ATCC 700027 / DSM 9790 / JCM 10055 / NBRC 100828 / KAW 2/3): hisS (Q6L1Q5)
- Pongo abelii (Sumatran orangutan) (Pongo pygmaeus abelii): HARS1 (Q5R4R2), HARS2 (Q5R5E5)
- Porphyra purpurea (Red seaweed) (Ulva purpurea): hisS (P51348)
- Porphyromonas gingivalis (strain ATCC BAA-308 / W83): hisS (Q7MTB3)
- Prochlorococcus marinus (strain AS9601): hisS (A2BQA4)
- Prochlorococcus marinus (strain MIT 9211): hisS (A9B9Z7)
- Prochlorococcus marinus (strain MIT 9301): hisS (A3PBZ7)
- Prochlorococcus marinus (strain MIT 9303): hisS (A2CCR1)
- Prochlorococcus marinus (strain MIT 9312): hisS (Q31BR1)
- Prochlorococcus marinus (strain MIT 9313): hisS (Q7V4P3)
- Prochlorococcus marinus (strain MIT 9515): hisS (A2BVT6)
- Prochlorococcus marinus (strain NATL1A): hisS (A2C182)
- Prochlorococcus marinus (strain NATL2A): hisS (Q46LS5)
- Prochlorococcus marinus (strain SARG / CCMP1375 / SS120): hisS (Q7VCG1)
- Prochlorococcus marinus subsp. pastoris (strain CCMP1986 / NIES-2087 / MED4): hisS (Q7V263)
- Prosthecochloris aestuarii (strain DSM 271 / SK 413): hisS (B4S4H1)
- Proteus mirabilis (strain HI4320): hisS (B4EZT2)
- Protochlamydia amoebophila (strain UWE25): hisS (Q6ME90)
- Pseudoalteromonas atlantica (strain T6c / ATCC BAA-1087): hisS (Q15R57)
- Pseudoalteromonas translucida (strain TAC 125): hisS (Q3ICZ6)
- Pseudomonas aeruginosa (strain ATCC 15692 / DSM 22644 / CIP 104116 / JCM 14847 / LMG 12228 / 1C / PRS 101 / PAO1): hisS (Q9HXJ5)
- Pseudomonas aeruginosa (strain LESB58): hisS (B7UWI9)
- Pseudomonas aeruginosa (strain UCBPP-PA14): hisS (Q02RV6)
- Pseudomonas entomophila (strain DSM 28517 / CCUG 61470 / CECT 7985 / L48): hisS (Q1IEI0)
- Pseudomonas fluorescens (strain ATCC BAA-477 / NRRL B-23932 / Pf-5): hisS (Q4K6V0)
- Pseudomonas fluorescens (strain Pf0-1): hisS (Q3K7B7)
- Pseudomonas fluorescens (strain SBW25): hisS (C3K1L3)
- Pseudomonas paraeruginosa (strain DSM 24068 / PA7) (Pseudomonas aeruginosa (strain PA7)): hisS (A6V0W1)
- Pseudomonas putida (strain ATCC 47054 / DSM 6125 / CFBP 8728 / NCIMB 11950 / KT2440): hisS (Q88PJ6)
- Pseudomonas putida (strain ATCC 700007 / DSM 6899 / JCM 31910 / BCRC 17059 / LMG 24140 / F1): hisS (A5VYT6)
- Pseudomonas putida (strain GB-1): hisS (B0KPI8)
- Pseudomonas putida (strain W619): hisS (B1JDV7)
- Pseudomonas savastanoi pv. phaseolicola (strain 1448A / Race 6) (Pseudomonas syringae pv. phaseolicola (strain 1448A / Race 6)): hisS (Q48LZ3)
- Pseudomonas syringae pv. syringae (strain B728a): hisS (Q4ZX22)
- Pseudomonas syringae pv. tomato (strain ATCC BAA-871 / DC3000): hisS (Q886Y9)
- Pseudothermotoga lettingae (strain ATCC BAA-301 / DSM 14385 / NBRC 107922 / TMO) (Thermotoga lettingae): hisS (A8F593)
- Psychrobacter arcticus (strain DSM 17307 / VKM B-2377 / 273-4): hisS (Q4FTW6)
- Psychrobacter cryohalolentis (strain ATCC BAA-1226 / DSM 17306 / VKM B-2378 / K5): hisS (Q1QD17)
- Psychrobacter sp. (strain PRwf-1): hisS (A5WGQ0)
- Pyrobaculum aerophilum (strain ATCC 51768 / DSM 7523 / JCM 9630 / CIP 104966 / NBRC 100827 / IM2): hisS (Q8ZWZ1)
- Pyrobaculum arsenaticum (strain DSM 13514 / JCM 11321 / PZ6): hisS (A4WIN2)
- Pyrobaculum calidifontis (strain DSM 21063 / JCM 11548 / VA1): hisS (A3MTI8)
- Pyrobaculum islandicum (strain DSM 4184 / JCM 9189 / GEO3): hisS (A1RUZ2)
- Pyrobaculum neutrophilum (strain DSM 2338 / JCM 9278 / NBRC 100436 / V24Sta) (Thermoproteus neutrophilus): hisS (B1YCS2)
- Pyrococcus abyssi (strain GE5 / Orsay): hisS (Q9UY31)
- Pyrococcus furiosus (strain ATCC 43587 / DSM 3638 / JCM 8422 / Vc1): hisS (Q8U431)
- Pyrococcus horikoshii (strain ATCC 700860 / DSM 12428 / JCM 9974 / NBRC 100139 / OT-3): hisS (O58028)
- Pyropia yezoensis (Susabi-nori) (Porphyra yezoensis): hisS (Q1XDD9)
- Ralstonia nicotianae (strain ATCC BAA-1114 / GMI1000) (Ralstonia solanacearum): hisS (Q8Y029)
- Rhizobium johnstonii (strain DSM 114642 / LMG 32736 / 3841) (Rhizobium leguminosarum bv. viciae): hisS (Q1MKY0)
- Rhizobium leguminosarum bv. trifolii (strain WSM2304): hisS (B5ZRD0)
- Rhizobium meliloti (strain 1021) (Ensifer meliloti) (Sinorhizobium meliloti): hisS (Q92RR7)
- Rhizobium rhizogenes (strain K84 / ATCC BAA-868) (Agrobacterium radiobacter): hisS (B9J9Y1)
- Rhodococcus erythropolis (strain PR4 / NBRC 100887): hisS (C0ZZ58)
- Rhodococcus jostii (strain RHA1): hisS (Q0S1B6)
- Rhodococcus opacus (strain B4): hisS (C1B4E1)
- Rhodopirellula baltica (strain DSM 10527 / NCIMB 13988 / SH1): hisS (Q7UZ20)
- Rhodopseudomonas palustris (strain ATCC BAA-98 / CGA009): hisS (P60919)
- Rhodopseudomonas palustris (strain BisB18): hisS (Q21AX3)
- Rhodopseudomonas palustris (strain TIE-1): hisS (B3QII5)
- Rhodospirillum rubrum (strain ATCC 11170 / ATH 1.1.1 / DSM 467 / LMG 4362 / NCIMB 8255 / S1): hisS (Q2RWE3)
- Rickettsia africae (strain ESF-5): hisS (C3PN13)
- Rickettsia akari (strain Hartford): hisS (A8GMY5)
- Rickettsia bellii (strain OSU 85-389): hisS (A8GVU9)
- Rickettsia bellii (strain RML369-C): hisS (Q1RJ50)
- Rickettsia canadensis (strain McKiel): hisS (A8EZE6)
- Rickettsia conorii (strain ATCC VR-613 / Malish 7): hisS (Q92IK8)
- Rickettsia felis (strain ATCC VR-1525 / URRWXCal2) (Rickettsia azadi): hisS (Q4UM71)
- Rickettsia peacockii (strain Rustic): hisS (C4K1W2)
- Rickettsia prowazekii (strain Madrid E): hisS (Q9ZDL9)
- Rickettsia rickettsii (strain Iowa): hisS (B0BWZ9)
- Rickettsia typhi (strain ATCC VR-144 / Wilmington): hisS (Q68X64)
- Rippkaea orientalis (strain PCC 8801 / RF-1) (Cyanothece sp. (strain PCC 8801)): hisS (B7K2B6)
- Roseobacter denitrificans (strain ATCC 33942 / OCh 114) (Erythrobacter sp. (strain OCh 114)) (Roseobacter denitrificans): hisS (Q160T4)
- Rubrobacter xylanophilus (strain DSM 9941 / JCM 11954 / NBRC 16129 / PRD-1): hisS (Q1AWC4)
- Ruegeria pomeroyi (strain ATCC 700808 / DSM 15171 / DSS-3) (Silicibacter pomeroyi): hisS (Q5LVN3)
- Ruegeria sp. (strain TM1040) (Silicibacter sp.): hisS (Q1GJD0)
- Ruthia magnifica subsp. Calyptogena magnifica: hisS (A1AWV6)
- Saccharolobus islandicus (strain L.S.2.15 / Lassen #1) (Sulfolobus islandicus): hisS (C3MRE4)
- Saccharolobus islandicus (strain M.14.25 / Kamchatka #1) (Sulfolobus islandicus): hisS (C3MY40)
- Saccharolobus islandicus (strain M.16.27) (Sulfolobus islandicus): hisS (C3MZH9)
- Saccharolobus islandicus (strain M.16.4 / Kamchatka #3) (Sulfolobus islandicus): hisS (C4KIQ9)
- Saccharolobus islandicus (strain Y.G.57.14 / Yellowstone #1) (Sulfolobus islandicus): hisS (C3N7K1)
- Saccharolobus islandicus (strain Y.N.15.51 / Yellowstone #2) (Sulfolobus islandicus): hisS (C3NFX3)
- Saccharolobus shibatae (strain ATCC 51178 / DSM 5389 / JCM 8931 / NBRC 15437 / B12) (Sulfolobus shibatae): hisS (P46220)
- Saccharolobus solfataricus (strain ATCC 35092 / DSM 1617 / JCM 11322 / P2) (Sulfolobus solfataricus): hisS (Q980L3)
- Saccharomyces cerevisiae (strain ATCC 204508 / S288c) (Baker's yeast): HTS1 (P07263)
- Saccharopolyspora erythraea (strain ATCC 11635 / DSM 40517 / JCM 4748 / NBRC 13426 / NCIMB 8594 / NRRL 2338): hisS (A4FBB7)
- Salmonella agona (strain SL483): hisS (B5F197)
- Salmonella arizonae (strain ATCC BAA-731 / CDC346-86 / RSK2980): hisS (A9MHL6)
- Salmonella choleraesuis (strain SC-B67): hisS (Q57LI7)
- Salmonella dublin (strain CT_02021853): hisS (B5FR62)
- Salmonella enteritidis PT4 (strain P125109): hisS (B5R581)
- Salmonella gallinarum (strain 287/91 / NCTC 13346): hisS (B5RCZ1)
- Salmonella heidelberg (strain SL476): hisS (B4TD92)
- Salmonella newport (strain SL254): hisS (B4T0P8)
- Salmonella paratyphi A (strain AKU_12601): hisS (B5BAY6)
- Salmonella paratyphi A (strain ATCC 9150 / SARB42): hisS (Q5PNI1)
- Salmonella paratyphi B (strain ATCC BAA-1250 / SPB7): hisS (A9N202)
- Salmonella paratyphi C (strain RKS4594): hisS (C0PYN1)
- Salmonella schwarzengrund (strain CVM19633): hisS (B4TR94)
- Salmonella typhi: hisS (Q8Z4P4)
- Salmonella typhimurium (strain LT2 / SGSC1412 / ATCC 700720): hisS (O52765)
- Schizosaccharomyces pombe (strain 972 / ATCC 24843) (Fission yeast): hts1 (O43011)
- Serratia proteamaculans (strain 568): hisS (A8GHW4)
- Shewanella amazonensis (strain ATCC BAA-1098 / SB2B): hisS (A1S862)
- Shewanella baltica (strain OS155 / ATCC BAA-1091): hisS (A3D6V8)
- Shewanella baltica (strain OS185): hisS (A6WQP6)
- Shewanella baltica (strain OS195): hisS (A9KXK7)
- Shewanella baltica (strain OS223): hisS (B8E9S8)
- Shewanella denitrificans (strain OS217 / ATCC BAA-1090 / DSM 15013): hisS (Q12PT3)
- Shewanella frigidimarina (strain NCIMB 400): hisS (Q085U5)
- Shewanella halifaxensis (strain HAW-EB4): hisS (B0TLI5)
- Shewanella loihica (strain ATCC BAA-1088 / PV-4): hisS (A3QCG3)
- Shewanella oneidensis (strain ATCC 700550 / JCM 31522 / CIP 106686 / LMG 19005 / NCIMB 14063 / MR-1): hisS (Q8EC33)
- Shewanella pealeana (strain ATCC 700345 / ANG-SQ1): hisS (A8H246)
- Shewanella piezotolerans (strain WP3 / JCM 13877): hisS (B8CKR2)
- Shewanella putrefaciens (strain CN-32 / ATCC BAA-453): hisS (A4Y8T9)
- Shewanella sediminis (strain HAW-EB3): hisS (A8FT71)
- Shewanella sp. (strain ANA-3): hisS (A0KUJ6)
- Shewanella sp. (strain MR-4): hisS (Q0HKV8)
- Shewanella sp. (strain MR-7): hisS (Q0HX56)
- Shewanella sp. (strain W3-18-1): hisS (A1RHQ4)
- Shewanella woodyi (strain ATCC 51908 / MS32): hisS (B1KKJ3)
- Shigella boydii serotype 18 (strain CDC 3083-94 / BS512): hisS (B2TXT9)
- Shigella boydii serotype 4 (strain Sb227): hisS (Q31XX6)
- Shigella dysenteriae serotype 1 (strain Sd197): hisS (Q32D48)
- Shigella flexneri: hisS (Q83K44)
- Shigella sonnei (strain Ss046): hisS (Q3YZ38)
- Shouchella clausii (strain KSM-K16) (Alkalihalobacillus clausii): hisS1 (Q5WHP4), hisS2 (Q5WCR7)
- Sodalis glossinidius (strain morsitans): hisS (Q2NS41)
- Solibacter usitatus (strain Ellin6076): hisS (Q028M4)
- Solidesulfovibrio magneticus (strain ATCC 700980 / DSM 13731 / RS-1) (Desulfovibrio magneticus): hisS (C4XT36)
- Sorangium cellulosum (strain So ce56) (Polyangium cellulosum (strain So ce56)): hisS (A9F907)
- Staphylococcus aureus: hisS (P60911)
- Staphylococcus aureus (strain COL): hisS (Q5HFD2)
- Staphylococcus aureus (strain JH1): hisS (A6U299)
- Staphylococcus aureus (strain JH9): hisS (A5ITF5)
- Staphylococcus aureus (strain MRSA252): hisS (Q6GG72)
- Staphylococcus aureus (strain MSSA476): hisS (Q6G8T8)
- Staphylococcus aureus (strain MW2): hisS (P60912)
- Staphylococcus aureus (strain Mu3 / ATCC 700698): hisS (A7X345)
- Staphylococcus aureus (strain Mu50 / ATCC 700699): hisS (P60909)
- Staphylococcus aureus (strain N315): hisS (P60910)
- Staphylococcus aureus (strain NCTC 8325 / PS 47): hisS (Q2FXU4)
- Staphylococcus aureus (strain Newman): hisS (A6QHH3)
- Staphylococcus aureus (strain USA300 / TCH1516): hisS (A8Z2F8)
- Staphylococcus aureus (strain USA300): hisS (Q2FG96)
- Staphylococcus aureus (strain bovine RF122 / ET3-1): hisS (Q2YT99)
- Staphylococcus carnosus (strain TM300): hisS (B9DNF9)
- Staphylococcus epidermidis (strain ATCC 12228 / FDA PCI 1200): hisS (Q8CS98)
- Staphylococcus epidermidis (strain ATCC 35984 / DSM 28319 / BCRC 17069 / CCUG 31568 / BM 3577 / RP62A): hisS (Q5HNS1)
- Staphylococcus haemolyticus (strain JCSC1435): hisS (Q4L6X6)
- Staphylococcus saprophyticus subsp. saprophyticus (strain ATCC 15305 / DSM 20229 / NCIMB 8711 / NCTC 7292 / S-41): hisS (Q49Y69)
- Stenotrophomonas maltophilia (strain K279a): hisS (B2FPL6)
- Stenotrophomonas maltophilia (strain R551-3): hisS (B4STN3)
- Streptococcus agalactiae serotype III (strain NEM316): hisS (P67485)
- Streptococcus agalactiae serotype Ia (strain ATCC 27591 / A909 / CDC SS700): hisS (Q3JYL6)
- Streptococcus agalactiae serotype V (strain ATCC BAA-611 / 2603 V/R): hisS (P67486)
- Streptococcus dysgalactiae subsp. equisimilis (Streptococcus equisimilis): hisS (P30053)
- Streptococcus equi subsp. equi (strain 4047): hisS (C0MB21)
- Streptococcus equi subsp. zooepidemicus (strain H70): hisS (C0MGD4)
- Streptococcus equi subsp. zooepidemicus (strain MGCS10565): hisS (B4U0K6)
- Streptococcus gordonii (strain Challis / ATCC 35105 / BCRC 15272 / CH1 / DL1 / V288): hisS (A8AZV0)
- Streptococcus mutans serotype c (strain ATCC 700610 / UA159): hisS (Q8CWW2)
- Streptococcus pneumoniae (strain 70585): hisS (C1CAV1)
- Streptococcus pneumoniae (strain ATCC 700669 / Spain 23F-1): hisS (B8ZPP6)
- Streptococcus pneumoniae (strain ATCC BAA-255 / R6): hisS (Q8DN46)
- Streptococcus pneumoniae (strain CGSP14): hisS (B2IN41)
- Streptococcus pneumoniae (strain Hungary19A-6): hisS (B1I9T7)
- Streptococcus pneumoniae (strain JJA): hisS (C1CH52)
- Streptococcus pneumoniae (strain P1031): hisS (C1CNA0)
- Streptococcus pneumoniae (strain Taiwan19F-14): hisS (C1CU26)
- Streptococcus pneumoniae serotype 19F (strain G54): hisS (B5E3C8)
- Streptococcus pneumoniae serotype 2 (strain D39 / NCTC 7466): hisS (Q04I50)
- Streptococcus pneumoniae serotype 4 (strain ATCC BAA-334 / TIGR4): hisS (Q97NC9)
- Streptococcus pyogenes serotype M1: hisS (Q99XK9)
- Streptococcus pyogenes serotype M18 (strain MGAS8232): hisS (Q8NZ19)
- Streptococcus pyogenes serotype M28 (strain MGAS6180): hisS (Q48QS7)
- Streptococcus pyogenes serotype M3 (strain ATCC BAA-595 / MGAS315): hisS (P0DG40)
- Streptococcus pyogenes serotype M3 (strain SSI-1): hisS (P0DG41)
- Streptococcus pyogenes serotype M49 (strain NZ131): hisS (B5XJ83)
- Streptococcus pyogenes serotype M5 (strain Manfredo): hisS (A2RGY1)
- Streptococcus pyogenes serotype M6 (strain ATCC BAA-946 / MGAS10394): hisS (Q5X9E5)
- Streptococcus sanguinis (strain SK36): hisS (A3CR40)
- Streptococcus suis (strain 05ZYH33): hisS (A4VT07)
- Streptococcus suis (strain 98HAH33): hisS (A4VZ92)
- Streptococcus thermophilus (strain ATCC BAA-250 / LMG 18311): hisS (Q5M281)
- Streptococcus thermophilus (strain ATCC BAA-491 / LMD-9): hisS (Q03IB2)
- Streptococcus thermophilus (strain CNRZ 1066): hisS (Q5LXM9)
- Streptococcus uberis (strain ATCC BAA-854 / 0140J): hisS (B9DW81)
- Streptomyces avermitilis (strain ATCC 31267 / DSM 46492 / JCM 5070 / NBRC 14893 / NCIMB 12804 / NRRL 8165 / MA-4680): hisS (Q827T0)
- Streptomyces coelicolor (strain ATCC BAA-471 / A3(2) / M145): hisS (Q9KXP2)
- Streptomyces griseus subsp. griseus (strain JCM 4626 / CBS 651.72 / NBRC 13350 / KCC S-0626 / ISP 5235): hisS (B1W3H3)
- Stutzerimonas stutzeri (strain A1501) (Pseudomonas stutzeri): hisS (A4VNX0)
- Sulfolobus acidocaldarius (strain ATCC 33909 / DSM 639 / JCM 8929 / NBRC 15157 / NCIMB 11770): hisS (Q4JAY2)
- Sulfurimonas denitrificans (strain ATCC 33889 / DSM 1251) (Thiomicrospira denitrificans (strain ATCC 33889 / DSM 1251)): hisS (Q30RH3)
- Sulfurisphaera tokodaii (strain DSM 16993 / JCM 10545 / NBRC 100140 / 7) (Sulfolobus tokodaii): hisS (Q975U9)
- Sulfurovum sp. (strain NBC37-1): hisS (A6Q9Z9)
- Symbiobacterium thermophilum (strain DSM 24528 / JCM 14929 / IAM 14863 / T): hisS (Q67LN9)
- Synechococcus elongatus (strain ATCC 33912 / PCC 7942 / FACHB-805) (Anacystis nidulans R2): hisS (Q31KX6)
- Synechococcus sp. (strain ATCC 27144 / PCC 6301 / SAUG 1402/1) (Anacystis nidulans): hisS (Q5N0Z5)
- Synechococcus sp. (strain CC9311): hisS (Q0IDK4)
- Synechococcus sp. (strain CC9902): hisS (Q3B0D3)
- Synechococcus sp. (strain JA-3-3Ab) (Cyanobacteria bacterium Yellowstone A-Prime): hisS (Q2JRX6)
- Synechococcus sp. (strain RCC307): hisS (A5GQA2)
- Synechococcus sp. (strain WH7803): hisS (A5GIA4)
- Synechocystis sp. (strain ATCC 27184 / PCC 6803 / Kazusa): hisS (Q55653)
- Syntrophomonas wolfei subsp. wolfei (strain DSM 2245B / Goettingen): hisS (Q0AYS2)
- Syntrophotalea carbinolica (strain DSM 2380 / NBRC 103641 / GraBd1) (Pelobacter carbinolicus): hisS (Q3A5R6)
- Takifugu rubripes (Japanese pufferfish) (Fugu rubripes): hars1 (P70076)
- Thermoanaerobacter pseudethanolicus (strain ATCC 33223 / 39E) (Clostridium thermohydrosulfuricum): hisS (B0K977)
- Thermoanaerobacter sp. (strain X514): hisS (B0K0N4)
- Thermobifida fusca (strain YX): hisS (Q47RX0)
- Thermococcus kodakarensis (strain ATCC BAA-918 / JCM 12380 / KOD1) (Pyrococcus kodakaraensis (strain KOD1)): hisS (Q5JIM2)
- Thermodesulfovibrio yellowstonii (strain ATCC 51303 / DSM 11347 / YP87): hisS (B5YHK1)
- Thermoplasma acidophilum (strain ATCC 25905 / DSM 1728 / JCM 9062 / NBRC 15155 / AMRC-C165): hisS (Q9HLX5)
- Thermoplasma volcanium (strain ATCC 51530 / DSM 4299 / JCM 9571 / NBRC 15438 / GSS1): hisS (Q97CE6)
- Thermosipho africanus (strain TCF52B): hisS (B7IHK5)
- Thermosipho melanesiensis (strain DSM 12029 / CIP 104789 / BI429): hisS (A6LL06)
- Thermosynechococcus vestitus (strain NIES-2133 / IAM M-273 / BP-1): hisS (Q8DHP7)
- Thermotoga maritima (strain ATCC 43589 / DSM 3109 / JCM 10099 / NBRC 100826 / MSB8): hisS (Q9X0H5)
- Thermotoga petrophila (strain ATCC BAA-488 / DSM 13995 / JCM 10881 / RKU-1): hisS (A5IN85)
- Thermotoga sp. (strain RQ2): hisS (B1L829)
- Thermus thermophilus (strain ATCC 27634 / DSM 579 / HB8): hisS (P56194)
- Thermus thermophilus (strain ATCC BAA-163 / DSM 7039 / HB27): hisS (P62374)
- Thioalkalivibrio sulfidiphilus (strain HL-EbGR7): hisS (B8GTN4)
- Thiobacillus denitrificans (strain ATCC 25259 / T1): hisS (Q3SL69)
- Tolumonas auensis (strain DSM 9187 / NBRC 110442 / TA 4): hisS (C4LC38)
- Treponema denticola (strain ATCC 35405 / DSM 14222 / CIP 103919 / JCM 8153 / KCTC 15104): hisS (P60920)
- Treponema pallidum (strain DSM 117211 / Nichols): hisS (O83647)
- Treponema pallidum subsp. pallidum (strain SS14): hisS (B2S3N0)
- Trichlorobacter lovleyi (strain ATCC BAA-1151 / DSM 17278 / SZ) (Geobacter lovleyi): hisS (B3EB83)
- Trichormus variabilis (strain ATCC 29413 / PCC 7937) (Anabaena variabilis): hisS (Q3MAV8)
- Tropheryma whipplei (strain TW08/27) (Whipple's bacillus): hisS (Q83H72)
- Tropheryma whipplei (strain Twist) (Whipple's bacillus): hisS (Q83FF5)
- Ureaplasma parvum serovar 3 (strain ATCC 27815 / 27 / NCTC 11736): hisS (B1AIS5)
- Ureaplasma parvum serovar 3 (strain ATCC 700970): hisS (Q9PQK6)
- Ureaplasma urealyticum serovar 10 (strain ATCC 33699 / Western): hisS (B5ZB96)
- Vairimorpha ceranae (strain BRL01) (Microsporidian parasite) (Nosema ceranae): NCER_101238 (C4V9J0)
- Vesicomyosocius okutanii subsp. Calyptogena okutanii (strain HA): hisS (A5CWE8)
- Vibrio atlanticus (strain LGP32) (Vibrio splendidus (strain Mel32)): hisS (B7VJT9)
- Vibrio campbellii (strain ATCC BAA-1116): hisS (A7MZE2)
- Vibrio cholerae serotype O1 (strain ATCC 39315 / El Tor Inaba N16961): hisS (Q9KTX0)
- Vibrio cholerae serotype O1 (strain ATCC 39541 / Classical Ogawa 395 / O395): hisS (A5F3G1)
- Vibrio cholerae serotype O1 (strain M66-2): hisS (C3LT13)
- Vibrio parahaemolyticus serotype O3:K6 (strain RIMD 2210633): hisS (Q87S15)
- Vibrio vulnificus (strain CMCP6): hisS (Q8DEZ9)
- Vibrio vulnificus (strain YJ016): hisS (Q7MNF0)
- Wigglesworthia glossinidia brevipalpis: hisS (Q8D1Y2)
- Wolbachia pipientis subsp. Culex pipiens (strain wPip): hisS (B3CLR6)
- Wolbachia pipientis wMel: hisS (P62351)
- Wolbachia sp. subsp. Brugia malayi (strain TRS): hisS (Q5GSM4)
- Wolbachia sp. subsp. Drosophila simulans (strain wRi): hisS (C0R4G6)
- Wolinella succinogenes (strain ATCC 29543 / DSM 1740 / CCUG 13145 / JCM 31913 / LMG 7466 / NCTC 11488 / FDC 602W) (Vibrio succinogenes): hisS (Q7M8S6)
- Xanthomonas campestris pv. campestris (strain 8004): hisS (Q4UU37)
- Xanthomonas campestris pv. campestris (strain ATCC 33913 / DSM 3586 / NCPPB 528 / LMG 568 / P 25): hisS (Q8P9P5)
- Xanthomonas citri pv. citri (strain 306): hisS (Q8PLH2)
- Xanthomonas euvesicatoria pv. vesicatoria (strain 85-10) (Xanthomonas campestris pv. vesicatoria): hisS (Q3BUG0)
- Xanthomonas oryzae pv. oryzae (strain KACC10331 / KXO85): hisS (Q5H0L6)
- Xanthomonas oryzae pv. oryzae (strain MAFF 311018): hisS (Q2P3K8)
- Xanthomonas oryzae pv. oryzae (strain PXO99A): hisS (B2SKP3)
- Xylella fastidiosa (strain 9a5c): hisS (Q9PBC2)
- Xylella fastidiosa (strain M12): hisS (B0U3B6)
- Xylella fastidiosa (strain M23): hisS (B2I5Y4)
- Xylella fastidiosa (strain Temecula1 / ATCC 700964): hisS (Q87C26)
- Yersinia enterocolitica serotype O:8 / biotype 1B (strain NCTC 13174 / 8081): hisS (A1JKS3)
- Yersinia pestis: hisS (Q8ZCT6)
- Yersinia pestis (strain Pestoides F): hisS (A4TMT6)
- Yersinia pestis bv. Antiqua (strain Angola): hisS (A9R801)
- Yersinia pestis bv. Antiqua (strain Antiqua): hisS (Q1C5I9)
- Yersinia pestis bv. Antiqua (strain Nepal516): hisS (Q1CK90)
- Yersinia pseudotuberculosis serotype I (strain IP32953): hisS (Q668A0)
- Yersinia pseudotuberculosis serotype IB (strain PB1/+): hisS (B2K9P9)
- Yersinia pseudotuberculosis serotype O:1b (strain IP 31758): hisS (A7FFZ0)
- Yersinia pseudotuberculosis serotype O:3 (strain YPIII): hisS (B1JS06)
